Reaction: Glutamyl-Methionine (MNXM744718) [side 1] = Glutamyl-Methionine (MNXM744718) [side 2]
Mass and charge balanced. Transport between compartments.
Compounds:
- Glutamyl-Methionine (MNXM744718; biggM:glumet), C10H17N2O5S, charge -1, SMILES CCCSC(NC(=O)[C@H](N)CCC(=O)[O-])C(=O)O

The same reaction in each source database:
- BiGG: Glutamyl-Methionine [model boundary] = Glutamyl-Methionine [extracellular]

Names: Exchange of GluMet

Source identifiers: BiGG EX_glumet_e
MetaNetX MNXR156781
